17-dihydroequilenin
Oryzias latipes, Comparative Toxicogenomics Database, MeSH C037874

17-dihydroequilenin results in increased expression of mRNA:
- 1-SF, OL-VIT1, VIT-6 (PMID 26863931)
